Regulon: HrcA regulon
Species: Listeria innocua Clip11262
Database: RegPrecise 3
Biological process: Heat shock response
Effector: Heat shock
Regulator family: HrcA
Regulator locus tag: lin1512
Regulog: HrcA - Listeriaceae
Regulator type: Transcription factor
Regulation mode: repressor
Size: 6 genes in 2 operons
Method: comparative genomics reconstruction; positions are relative to the first gene's start codon

Regulated operons:
Operon groS-groL
  Site: TTAGCACTCTAATGTGTCGAGTGCTAA at -65 (score 7.6)
  groS (lin2175): Heat shock protein 60 family co-chaperone GroES
  groL (lin2174): Heat shock protein 60 family chaperone GroEL
Operon hrcA-grpE-dnaK-dnaJ
  Site: TTAGCACTTGACGTTATTGAGTGCTAA at -41 (score 7.5)
  hrcA (lin1512): Heat shock response transcriptional regulator HrcA, HrcA family
  grpE (lin1511): Heat shock protein GrpE
  dnaK (lin1510): Chaperone protein DnaK
  dnaJ (lin1509): Chaperone protein DnaJ
